# 5-Methyl-pyrrole-2-carboxyl-[pcp]
KEGG compound C12484

Properties
* Formula: C6H6NOSR

Comment
* Generic compound in reaction hierarchy
* R = PCP (peptidyl carrier protein)

Cross-references
* PubChem: 582874
* ChEBI: 31137
